Relations of Homo sapiens NCOR2 in PANTHER, through Pathway Commons
These relations were computed from reaction records, so a cited paper may support only one of the underlying steps.

NCOR2 is in a complex with HTT; SIN3A [PMID 9139820, 9150137, 11013263, 11486045, 11731482]; SIN3B [PMID 9139820, 11731482].